MNXR150088: gamma-carotene desaturasemethyltransferase

Reaction: Okenone + 2 a reduced two electron carrier = Thiothece-474 + 2 Acceptor
Not balanced or not checked.
EC numbers: 1.3.99.40 (carotenoid chi-ring synthase)

The same reaction in each source database:
- MetaCyc RXN-16058 (gamma-carotene desaturasemethyltransferase): thiothece-474 + 2 an oxidized electron carrier => okenone + 2 a reduced two electron carrier
- ModelSEED rxn43128 (gamma-carotene desaturasemethyltransferase): Thiothece-474 + 2 Acceptor = Okenone + 2 Donor-H2
